# cyanidin-3-O-glucoside 2''-O-glucuronosyltransferase
KEGG ortholog K12937
Symbol: UGAT
EC: 2.4.1.254

## Reactions catalysed
* Cyanidin 3-O-(6-O-malonyl-beta-D-glucoside) + UDP-glucuronate <=> Cyanidin-3-O-(6''-O-malonyl-2''-O-glucuronyl)glucoside + UDP (R07932)
* UDP-glucuronate + Cyanidin 3-O-glucoside <=> UDP + Cyanidin 3-O-(2-O-beta-D-glucuronosyl)-beta-D-glucoside (R09635)

## Pathways
* Anthocyanin biosynthesis (map00942)

## Functional classification
* KEGG Orthology (KO) > Brite Hierarchies > Protein families: metabolism > Glycosyltransferases
* Enzymes > 2. Transferases > 2.4  Glycosyltransferases > 2.4.1  Hexosyltransferases > 2.4.1.254  cyanidin-3-O-glucoside 2''-O-glucuronosyltransferase
* Glycosyltransferases > Others > Hydrophobic molecule
* Glycosyltransferase reactions [br08203.html] > Glucuronyltransferase reactions

## Cross-references
* COG: COG1819
* CAZy: GT1

## References
* Sawada S et al. UDP-glucuronic acid:anthocyanin glucuronosyltransferase from red daisy (Bellis perennis) flowers. Enzymology and phylogenetics of a novel glucuronosyltransferase involved in flower pigment biosynthesis. J Biol Chem 280:899-906 (2005) doi:10.1074/jbc.M410537200
